Benzoate degradation in Shigella flexneri 2a str. 301
Subsystem of iSF_1195, a genome-scale metabolic model of Shigella flexneri 2a str. 301. It holds 1 reaction and 1 gene.

reaction | equation | compartment | EC | gene rule | PMID
3OXCOAT: 3-oxoadipyl-CoA thiolase | Coenzyme A + 3-Oxoadipyl-CoA → Acetyl-CoA + Succinyl-CoA | cytosol | 2.3.1.16, 2.3.1.174 | yqeF | -